NAD(+) biosynthesis in Albidiferax ferrireducens (strain ATCC BAA-621 / DSM 15236 / T118) (Rhodoferax ferrireducens)

Class: Cofactor biosynthesis

Sub-pathway: deamido-NAD(+) from nicotinate D-ribonucleotide
Step 1 of 1: Probable nicotinate-nucleotide adenylyltransferase, gene nadD (Rfer_2078), UniProt Q21WQ0, EC 2.7.7.18
  nicotinate beta-D-ribonucleotide + ATP + H(+) = deamido-NAD(+) + diphosphate [RHEA:22860]
  Evidence for the pathway: by sequence model
